SAGA complex, GCN5-linked
Homo sapiens, CORUM

It is not clear whether ATXN7 (O15265) is also a subunit of the complex.

Synonyms: Histone acetyltransferase (HAT) complex SAGA
Functions: histone acetyltransferase activity; nucleus; histone H3K14 acetyltransferase activity
Cell line: HeLa cells
Purification: coimmunoprecipitation; tandem affinity purification
Reference: PMID 26468280

Subunits (19):
- ADA (adenosine deaminase): Adenosine deaminase
- ATXN7L1 (ataxin 7 like 1): Ataxin-7-like protein 1
- ATXN7L2 (ataxin 7 like 2): Ataxin-7-like protein 2
- ATXN7L3 (ataxin 7 like 3): Ataxin-7-like protein 3
- KAT2A (lysine acetyltransferase 2A): Histone acetyltransferase KAT2A
- SGF29 (SAGA complex associated factor 29): SAGA-associated factor 29
- SUPT20H (SPT20 homolog, SAGA complex component): Transcription factor SPT20 homolog
- SUPT3H (SPT3 homolog, SAGA and STAGA complex component): Transcription initiation protein SPT3 homolog
- SUPT7L (SPT7 like, STAGA complex subunit gamma): STAGA complex 65 subunit gamma
- TADA2B (transcriptional adaptor 2B): Transcriptional adapter 2-beta
- TADA3 (transcriptional adaptor 3): Transcriptional adapter 3
- TAF10 (TATA-box binding protein associated factor 10): Transcription initiation factor TFIID subunit 10
- TAF12 (TATA-box binding protein associated factor 12): Transcription initiation factor TFIID subunit 12
- TAF5L (TATA-box binding protein associated factor 5 like): TAF5-like RNA polymerase II p300/CBP-associated factor-associated factor 65 kDa subunit 5L
- TAF6L (TATA-box binding protein associated factor 6 like): TAF6-like RNA polymerase II p300/CBP-associated factor-associated factor 65 kDa subunit 6L
- TAF9 (TATA-box binding protein associated factor 9): Transcription initiation factor TFIID subunit 9
- TAF9B (TATA-box binding protein associated factor 9b): Transcription initiation factor TFIID subunit 9B
- TRRAP (transformation/transcription domain associated protein): Transformation/transcription domain-associated protein
- USP22 (ubiquitin specific peptidase 22): Ubiquitin carboxyl-terminal hydrolase 22
